# syntaxin of plants SYP6
KEGG ortholog K08500
Symbol: SYP6

[Pathways]
SNARE interactions in vesicular transport (map04130)

[Functional classification]
KEGG Orthology (KO) > Brite Hierarchies > Protein families: genetic information processing > Membrane trafficking
Membrane trafficking > SNARE > SNAP-25[C] (Qc) > STX6

[Genes in model organisms]
Arabidopsis thaliana (thale cress): SYP61
Oryza sativa japonica (Japanese rice): 116435279, 4324558

[References]
Dacks JB and Doolittle WF. Novel syntaxin gene sequences from Giardia, Trypanosoma and algae: implications for the ancient evolution of the eukaryotic endomembrane system. J Cell Sci 115:1635-42 (2002)
Sanderfoot AA et al. Interactions between syntaxins identify at least five SNARE complexes within the Golgi/prevacuolar system of the Arabidopsis cell. Mol Biol Cell 12:3733-43 (2001) doi:10.1091/mbc.12.12.3733
